1-(3-Pyridinyl)-1,4-butanediol (cpd20836) in ModelSEED biochemistry

formula C9H13NO2, charge 0, mass 167.0; SMILES OCCCC(O)c1cccnc1; InChIKey RGJHRVMTLGLFPX-UHFFFAOYSA-N

KEGG C19582

Formed in:
- alpha-[3-(Nitrosoamino)propyl]-3-pyridinemethanol <=> N2 + 1-(3-Pyridinyl)-1,4-butanediol (rxn16273)
Consumed in:
- 1-(3-Pyridinyl)-1,4-butanediol => gamma-Hydroxy-3-pyridinebutanoate (rxn16277)